Organism: Homo sapiens

Regulation collected from pathway and interaction resources:
Signalling regulators without a cited paper, each activates [this complex]: MAD1L1 [KEGG-MEDICUS]

Intercellular roles and location: intracellular

Target: BUB1B+BUB3+MAD2L1
Identifier: complex of O43684_O60566_Q13257